RHEA:52996: [eIF5A protein]-N-(4-aminobutylidene)-L-lysine + NADH + H(+) = [eIF5A protein]-deoxyhypusine + NAD(+)

Left side:
- [eIF5A protein]-N-(4-aminobutylidene)-L-lysine: GENERIC:13424; reactive part N-(4-aminobutylidene)-L-lysine residue (CHEBI:136911)
- NADH [NADH(2−)]: CHEBI:57945; formula C21H27N7O14P2, charge -2; SMILES NC(=O)C1=CN([C@@H]2O[C@H](COP(=O)([O-])OP(=O)([O-])OC[C@H]3O[C@@H](n4cnc5c(N)ncnc54)[C@H](O)[C@@H]3O)[C@@H](O)[C@H]2O)C=CC1
- H(+) [hydron]: CHEBI:15378; formula H, charge 1; SMILES [H+]
Right side:
- [eIF5A protein]-deoxyhypusine: GENERIC:10144; reactive part deoxyhypusine residue (CHEBI:82657)
- NAD(+) [NAD(1−)]: CHEBI:57540; formula C21H26N7O14P2, charge -1; SMILES NC(=O)c1ccc[n+]([C@@H]2O[C@H](COP(=O)([O-])OP(=O)([O-])OC[C@H]3O[C@@H](n4cnc5c(N)ncnc54)[C@H](O)[C@@H]3O)[C@@H](O)[C@H]2O)c1
Reaction SMILES (left to right): *N[C@@H](CCCC[NH+]=CCCC[NH3+])C(*)=O.NC(=O)C1=CN([C@@H]2O[C@H](COP(=O)([O-])OP(=O)([O-])OC[C@H]3O[C@@H](N4C=NC5=C4N=CN=C5N)[C@H](O)[C@@H]3O)[C@@H](O)[C@H]2O)C=CC1.[H+]>>*N[C@@H](CCCC[NH2+]CCCC[NH3+])C(*)=O.NC(=O)C1=CC=C[N+]([C@@H]2O[C@H](COP(=O)([O-])OP(=O)([O-])OC[C@H]3O[C@@H](N4C=NC5=C4N=CN=C5N)[C@H](O)[C@@H]3O)[C@@H](O)[C@H]2O)=C1
Status: approved, chemically balanced.
Cross-references: MetaCyc RXN-13417; KEGG R07478
Comment: RHEA:52996 part of RHEA:33299

Literature: PMID:9285092, PMID:10734052, PMID:7673224, PMID:2108161, PMID:10542236, PMID:9188485, PMID:7592594, PMID:10028184, PMID:10611289
